# guanidinoacetate N-methyltransferase
EC 2.1.1.2
Class: Transferases > Transferring one-carbon groups > Methyltransferases
Systematic name: S-adenosyl-L-methionine:N-guanidinoacetate methyltransferase
Also called: GA methylpherase; guanidinoacetate methyltransferase; guanidinoacetate transmethylase; methionine-guanidinoacetic transmethylase; guanidoacetate methyltransferase

Reaction
  S-adenosyl-L-methionine + guanidinoacetate = S-adenosyl-L-homocysteine + creatine

Reactions in KEGG
  S-Adenosyl-L-methionine + Guanidinoacetate <=> S-Adenosyl-L-homocysteine + Creatine (R01883)

Substrates
  S-adenosyl-L-methionine; guanidinoacetate

Products
  S-adenosyl-L-homocysteine; creatine

Pathways
  Glycine, serine and threonine metabolism (map00260)
  Arginine and proline metabolism (map00330)
  Metabolic pathways (map01100)

Orthologs
  guanidinoacetate N-methyltransferase (GAMT, K00542): human GAMT

History
  EC 2.1.1.2 created 1961

References
  Cantoni GL and Scarano E. The formation of S-adenosylhomocysteine in enzymatic transmethylation reactions. J Am Chem Soc 76:4744 (1954)
  CANTONI GL and VIGNOS PJ Jr. Enzymatic mechanism of creatine synthesis. J Biol Chem 209:647-59 (1954) PMID:13192118
